propanediol dehydratase
Rhea reaction RHEA:14569

Enzyme classification: EC 4.2.1.28, propanediol dehydratase
Equation: propane-1,2-diol = propanal + H2O
Participants:
- propane-1,2-diol: CHEBI:16997; formula C3H8O2, charge 0; SMILES CC(O)CO
- propanal: CHEBI:17153; formula C3H6O, charge 0; SMILES CCC=O
- H2O [water]: CHEBI:15377; formula H2O, charge 0; SMILES O
Reaction SMILES (left to right): CC(O)CO>>[H]C(=O)CC.[H]O[H]
Status: approved, chemically balanced.
Gene Ontology function: GO:0050215 propanediol dehydratase activity
Cross-references: MetaCyc PROPANEDIOL-DEHYDRATASE-RXN; KEGG R02376

Enzymes curated in Swiss-Prot (6 proteins, 2 organisms):
- Salmonella typhimurium (strain LT2 / SGSC1412 / ATCC 700720): pduD, Propanediol dehydratase medium subunit (O31041; experimental; PMID:9352910); pduE, Propanediol dehydratase small subunit (O31042; experimental; PMID:9352910); pduC, Propanediol dehydratase large subunit (P37450; experimental; PMID:9352910)
- Citrobacter freundii: pduC, Propanediol dehydratase large subunit (P0DUM7; curator inference; PMID:18332146); pduD, Propanediol dehydratase medium subunit (P0DUM8; curator inference; PMID:18332146); pduE, Propanediol dehydratase small subunit (P0DUM9; curator inference; PMID:18332146)

Literature: PMID:10949584, PMID:7035429, PMID:10903944, PMID:4635826, PMID:18260646, PMID:2936306, PMID:9352910, PMID:21388166
